Organism: Homo sapiens
Type: enzyme
General function: Involved in catalytic activity
Domains: PGAM (PF00300)

Associated metabolites:
2-Phosphoglyceric acid

Gene Ontology:
Function: catalytic activity; isomerase activity; intramolecular transferase activity; intramolecular transferase activity, phosphotransferases
Process: metabolic process; small molecule metabolic process; alcohol metabolic process; monosaccharide metabolic process; hexose metabolic process; glucose metabolic process; glucose catabolic process; glycolysis

References:
PMID 12690205

Protein: Phosphoglycerate mutase (gene PGAM2, UniProt A4D2J6, HMDBP09156, locus 7p13-p12)